Peptidoglycan biosynthesis in Cellvibrio japonicus (strain Ueda107) (Pseudomonas fluorescens subsp. cellulosa)

Class: Cell wall biogenesis

Member: Probable peptidoglycan glycosyltransferase FtsW, gene ftsW (CJA_2930), UniProt B3PCM1, EC 2.4.99.28
  [GlcNAc-(1->4)-Mur2Ac(oyl-L-Ala-gamma-D-Glu-L-Lys-D-Ala-D-Ala)](n)-di-trans,octa-cis-undecaprenyl diphosphate + beta-D-GlcNAc-(1->4)-Mur2Ac(oyl-L-Ala-gamma-D-Glu-L-Lys-D-Ala-D-Ala)-di-trans,octa-cis-undecaprenyl diphosphate = [GlcNAc-(1->4)-Mur2Ac(oyl-L-Ala-gamma-D-Glu-L-Lys-D-Ala-D-Ala)](n+1)-di-trans,octa-cis-undecaprenyl diphosphate + di-trans,octa-cis-undecaprenyl diphosphate + H(+) [RHEA:23708]
  Location: Cell inner membrane; Multi-pass membrane protein
  Evidence for the pathway: by sequence model
Member: Phospho-N-acetylmuramoyl-pentapeptide-transferase, gene mraY (CJA_2932), UniProt B3PCM3, EC 2.7.8.13
  UDP-N-acetyl-alpha-D-muramoyl-L-alanyl-gamma-D-glutamyl-meso-2,6-diaminopimeloyl-D-alanyl-D-alanine + di-trans,octa-cis-undecaprenyl phosphate = di-trans,octa-cis-undecaprenyl diphospho-N-acetyl-alpha-D-muramoyl-L-alanyl-D-glutamyl-meso-2,6-diaminopimeloyl-D-alanyl-D-alanine + UMP [RHEA:28386]
  Cofactors: Mg(2+)
  Location: Cell inner membrane; Multi-pass membrane protein
  Evidence for the pathway: by sequence model
Member: UDP-N-acetylglucosamine 1-carboxyvinyltransferase, gene murA (CJA_2796), UniProt B3PBY5, EC 2.5.1.7
  phosphoenolpyruvate + UDP-N-acetyl-alpha-D-glucosamine = UDP-N-acetyl-3-O-(1-carboxyvinyl)-alpha-D-glucosamine + phosphate [RHEA:18681]
  Location: Cytoplasm
  Evidence for the pathway: by sequence model
Member: UDP-N-acetylglucosamine--N-acetylmuramyl-(pentapeptide) pyrophosphoryl-undecaprenol N-acetylglucosamine transferase, gene murG (CJA_2929), UniProt B3PCM0, EC 2.4.1.227
  di-trans,octa-cis-undecaprenyl diphospho-N-acetyl-alpha-D-muramoyl-L-alanyl-D-glutamyl-meso-2,6-diaminopimeloyl-D-alanyl-D-alanine + UDP-N-acetyl-alpha-D-glucosamine = di-trans,octa-cis-undecaprenyl diphospho-[N-acetyl-alpha-D-glucosaminyl-(1->4)]-N-acetyl-alpha-D-muramoyl-L-alanyl-D-glutamyl-meso-2,6-diaminopimeloyl-D-alanyl-D-alanine + UDP + H(+) [RHEA:31227]
  Location: Cell inner membrane; Peripheral membrane protein; Cytoplasmic side
  Evidence for the pathway: by sequence model
